SSX2IP (synovial sarcoma, X breakpoint 2 interacting protein)
Signalling relations curated in SPIKE. Organism: Homo sapiens.

Interacts with: ACTN1 (IP) [PMID 16713569]; SSX2 (IP) [PMID 16189514]; SSX3 (IP) [PMID 16189514]; ACTN2 (IP) [PMID 16713569]